Regulon: SCO6459 regulon
Species: Streptomyces coelicolor A3(2)
Database: Abasy Atlas

Repressed targets (1):
- SCO6460: strong evidence
